Left side:
- L-tyrosyl-[protein]: GENERIC:10136; reactive part L-tyrosine residue (CHEBI:46858)
- UDP-N-acetyl-alpha-D-glucosamine [UDP-N-acetyl-α-D-glucosamine(2−)]: CHEBI:57705; formula C17H25N3O17P2, charge -2; SMILES CC(=O)N[C@H]1[C@@H](OP(=O)([O-])OP(=O)([O-])OC[C@H]2O[C@@H](n3ccc(=O)[nH]c3=O)[C@H](O)[C@@H]2O)O[C@H](CO)[C@@H](O)[C@@H]1O
Right side:
- O-(N-acetyl-alpha-D-glucosaminyl)-L-tyrosyl-[protein]: GENERIC:13016; reactive part N-acetyl-alpha-D-glucosaminyl-L-tyrosyl residue (CHEBI:134208)
- UDP [UDP(3−)]: CHEBI:58223; formula C9H11N2O12P2, charge -3; SMILES O=c1ccn([C@@H]2O[C@H](COP(=O)([O-])OP(=O)([O-])[O-])[C@@H](O)[C@H]2O)c(=O)[nH]1
- H(+) [hydron]: CHEBI:15378; formula H, charge 1; SMILES [H+]
Reaction SMILES (left to right): *N[C@@H](CC1=CC=C(O)C=C1)C(*)=O.CC(=O)N[C@H]1[C@@H](OP(=O)([O-])OP(=O)([O-])OC[C@H]2O[C@@H](N3C=CC(=O)NC3=O)[C@H](O)[C@@H]2O)O[C@H](CO)[C@@H](O)[C@@H]1O>>*N[C@@H](CC1=CC=C(O[C@H]2O[C@H](CO)[C@@H](O)[C@H](O)[C@H]2NC(C)=O)C=C1)C(*)=O.O=C1C=CN([C@@H]2O[C@H](COP(=O)([O-])OP(=O)([O-])[O-])[C@@H](O)[C@H]2O)C(=O)N1.[H+]
Status: approved, chemically balanced.

Enzymes curated in Swiss-Prot (2 proteins, 2 organisms):
- Photorhabdus asymbiotica subsp. asymbiotica (strain ATCC 43949 / 3105-77) (Xenorhabdus luminescens (strain 2)): PAU_02230, Toxin PAU_02230 (C7BKP9; experimental; PMID:24141704)
- Yersinia ruckeri serotype O1 (strain ATCC 29473 / DSM 18506 / JCM 15110 / CCUG 14190 / NCIMB 2194 / NCTC 12986 / 2396-61): afp18, Toxin Afp18 (C4ULG3; experimental; PMID:26190758)

Literature: PMID:26190758, PMID:24141704

These participants make up RHEA:51536: L-tyrosyl-[protein] + UDP-N-acetyl-alpha-D-glucosamine = O-(N-acetyl-alpha-D-glucosaminyl)-L-tyrosyl-[protein] + UDP + H(+)
